Leukemia progression is driven by the PI3K/AKT/mTOR signaling pathways and their associated microRNAs
Investigating autophagy and miRNAs as therapeutic targets in leukemia. Mutaz Jamal-Al-khreisat, et al. Discov Oncol. 2026 Dec;17(NA). PMC13100181, F4

Leukemia progression is driven by the PI3K/AKT/mTOR signaling pathways and their associated microRNAs. This figure emphasizes the pivotal role of the PI3K/AKT/mTOR pathway in leukemogenesis, showing upstream activators such as growth factors and receptor tyrosine kinases, as well as downstream targets intricate in cell proliferation, resistance to apoptosis, and metabolic regulation. It similarly depicts genetic alterations (e.g., PIK3CA, PTEN, and FLT3) and deregulated microRNAs that influence pathway activity. This schematic serves to offer the molecular context for Sect. 2.1, where these mechanisms are discovered in more detail [100]

Possible Homo sapiens genes, matched automatically to the figure's text: PDK1, PTEN, MTOR, PAK1, BAD
